Caption: Therapeutic strategies based on viral modulation and pathological outcome of HH signaling. HBV, HCV, HDV, EBV (nasopharyngeal carcinoma), HPV, HTLV-1, MCPyV, and KSHV aberrantly activate HH signaling and drive multistep tumor development (pathway ➀). HIV (acquired immune deficiency syndrome) and EBV (gastric cancer) also activate HH signaling, which contributes to immune suppression (pathway ➁). HIV (HIV-associated nephropathy), IAV, and HIV (HIV-associated neurocognitive disorder) disturb tissue homeostasis by induction of either increased or decreased HH signaling (pathway ➂). ZIKA infection results in disruption of embryonic development by inactivation of HH signaling (pathway ➃). HTLV-1 and HCV hijack HH signaling and facilitate viral transcription and replication (pathway ➄). To reverse viral modulation and restore to the normal activity of HH signaling, SMO/GLI inhibitors could be applied to the scenarios of ➀, ➁, ➂, and ➄ (blunt arrows in blue), while SMO agonists could be applied to the scenarios of ➂ and ➂ (sharp arrows in red). Alternatively, chemical inhibitors could also target viral proteins that crosstalk with HH signaling or their interactions for blockage (blunt arrows in green).
Paper: The Emerging Role of Hedgehog Signaling in Viral Infections. Yulin Zhou, et al. Front Microbiol. 2022;13:870316. PMC9023792, F3
Pathway figure: Emerging Role of Hedgehog Signaling in Viral Infections
